LMP013504, apolipoprotein O (Rattus norvegicus)
===============================================

Lipid-related gene in the LIPID MAPS Proteome Database (LMP013504).

Synonyms: RGD1565289;
Map Location: Xq31
GO component: mitochondrion (IEA)
Domains: Apolipoprotein O